MNXR120127: reaction in the MetaNetX namespace

Reaction: 2-oxoglutarate (MNXM1368744) + 5-hydroxy-leucine (MNXM147851) + O2 (MNXM735438) = CO2 (MNXM13) + 5,5-dihydroxy-leucine (MNXM147842) + succinate (MNXM25)
Mass and charge balanced.
Compounds:
- 2-oxoglutarate (MNXM1368744; chebi:16810), C5H4O5, charge -2, SMILES O=C([O-])CCC(=O)C(=O)[O-]
- 5-hydroxy-leucine (MNXM147851; metacycM:CPD-17723), C6H13NO3, charge 0, SMILES C[C@@H](CO)C[C@H]([NH3+])C(=O)[O-]
- O2 (MNXM735438; chebi:15379), O2, charge 0, SMILES O=O
- CO2 (MNXM13; chebi:16526), CO2, charge 0, SMILES O=C=O
- 5,5-dihydroxy-leucine (MNXM147842; metacycM:CPD-17724), C6H13NO4, charge 0, SMILES C[C@H](C[C@H]([NH3+])C(=O)[O-])C(O)O
- succinate (MNXM25; chebi:30031), C4H4O4, charge -2, SMILES O=C([O-])CCC(=O)[O-]
EC numbers: 1.14.11

The same reaction in each source database:
- MetaCyc RXN-16489: 5-hydroxy-leucine + 2-oxoglutarate + dioxygen => 5,5-dihydroxy-leucine + succinate + CO2
- ModelSEED rxn43679: O2 + 2-Oxoglutarate + 5-hydroxy-leucine = CO2 + Succinate + 2-amino-5,5-dihydroxy-4-methyl-pentanoic acid
